MNXR199111: [methylated methoxylated-aromatic-compound-specific corrinoid protein]:tetrahydromethanopterin methyltransferase

Reaction: 5,6,7,8-tetrahydromethanopterin (MNXM1103753) + Methyl-Co(III) corrinoid protein (MNXM5822) = 5-methyl-5,6,7,8-tetrahydromethanopterin (MNXM1103787) + H(+) (MNXM1) + Co(I) corrinoid protein (MNXM5691)
Mass and charge balanced.
EC numbers: 2.1.1.384 ([methyl-Co(III) methoxylated-aromatic-compound-specific corrinoid protein]--tetrahydromethanopterin methyltransferase)

The same reaction in each source database:
- KEGG R12999 ([methylated methoxylated-aromatic-compound-specific corrinoid protein]:tetrahydromethanopterin methyltransferase): Methyl-Co(III) corrinoid protein + 5,6,7,8-Tetrahydromethanopterin <=> 5-Methyl-5,6,7,8-tetrahydromethanopterin + Co(I) corrinoid protein
